Miconazole
Rattus norvegicus, Comparative Toxicogenomics Database, MeSH D008825

Miconazole results in decreased expression of mRNA:
- Adam9, Anxa1, Apex1, Btg1, Casp6, Cat, Cycs, Cyp1a1, Dnajc10, Ep300, Fosl1, Hif1a, Hmox2, Hspd1, Insr, Lig1, Mgmt, Ncf1, Nox1, Ogg1, Oxr1, Pdia6, Pold4, Pon2, Ppp2cb, Prdx3, Psen1, Ptgs1, Ptprn, Sdc1, Selenot, Tdg, Txnl1, Txnrd1 (PMID 22262564)

Miconazole results in increased expression of mRNA:
- Adam9, Aldh1a1, Cyp1a2, Drd5, Dusp1, Erbb4, Fos, Hdac6, Lig3, Mapk8, Nos2, Nthl1, Pold1, Prkn, Tat (PMID 22262564)
- Cyp3a23-3a1, Gsta2 (PMID 12971794)

Miconazole results in increased activity of protein:
- Nr1i2, Nr1i3 (PMID 27732639)

Miconazole results in decreased activity of protein:
- Adcy2 (PMID 30607468)

Effects on cell and tissue processes:
- Miconazole results in decreased cholesterol biosynthetic process, in Lens, Crystalline, Cells, Cultured (PMID 34890705)
- [Miconazole results in decreased cholesterol biosynthetic process] which results in decreased abundance of Cholesterol, in Lens, Crystalline, Cells, Cultured (PMID 34890705)
- Miconazole affects glutathione metabolic process, in Lens, Crystalline, Cells, Cultured (PMID 34890705)
- [Miconazole affects glutathione metabolic process] which results in decreased abundance of Glutathione, in Lens, Crystalline, Cells, Cultured (PMID 34890705)
- Miconazole results in decreased membrane lipid catabolic process (PMID 1884432)
- Miconazole results in increased negative regulation of calcium ion transmembrane transport via high voltage-gated calcium channel, in Heart Ventricles, Myocytes, Cardiac, Cells, Cultured (PMID 22975497)
- Miconazole results in increased negative regulation of delayed rectifier potassium channel activity, in Heart Ventricles, Myocytes, Cardiac, Cells, Cultured (PMID 22975497)
- Miconazole results in increased negative regulation of inward rectifier potassium channel activity, in Heart Ventricles, Myocytes, Cardiac, Cells, Cultured (PMID 22975497)
- Miconazole results in decreased neural tube closure, in Embryo, Mammalian (PMID 28263823)
- Miconazole results in decreased optic cup morphogenesis involved in camera-type eye development, in Embryo, Mammalian (PMID 28263823)
- Miconazole results in decreased pharyngeal system development, in Embryo, Mammalian (PMID 28263823)
